Caption: Summary of proposed TG-FN mediated RGD-independent cell adhesion pathway. After tissue damage and/or remodeling, degradation of the ECM leads to formation of RGD-containing FN fragments which can compete for the RGD-dependent cell binding sites ultimately leading to loss of cell adhesion and anoikis. FN-bound TG2 (TG-FN heterotropic complex) with increased resilience to MMP degradation () maintains cell adhesion by interacting with cell surface heparan sulfate chains of syndecan-4. Engagement of syndecan-4 with TG-FN matrix complex initiates the cascade of signaling events leading to inside-out activation of integrins, focal adhesion formation, and actin cytoskeleton reorganization and the activation of survival kinase pathway.
Paper: Fibronectin-Tissue Transglutaminase Matrix Rescues RGD-impaired Cell  Adhesion through Syndecan-4 and β1 Integrin  Co-signaling. Dilek Telci, et al. J Biol Chem. 2008 Jul 25;283(30):20937-20947. PMC3258940, FIGURE 6
Pathway figure: Summary of proposed TG-FN mediated RGD-independent cell adhesion  pathway
